Moclobemide
Rattus norvegicus, Comparative Toxicogenomics Database, MeSH D020912

Moclobemide results in decreased activity of protein:
- Maoa (PMID 15178694)
